# Fostroxacitabine bralpamide (USAN/INN)
KEGG drug D12451

[Properties]
  Formula: C22H30BrN4O8P
  Exact mass: 588.0985
  Mol weight: 589.37

[Efficacy]
  Antineoplastic, Antimetabolite

[Targets]
  DNA polymerase

[Class]
  Antineoplastic
  DG02018  Antimetabolite
  DG01958  Nucleic acid derivative, antineoplastic
  DG01439  Arabinofuranosyl type antineoplastic

[Classification]
  Drug groups > Antineoplastic > DG02018  Antimetabolite > DG01958  Nucleic acid derivative, antineoplastic > DG01439  Arabinofuranosyl type antineoplastic > DG03244  Fostroxacitabine

[Comment]
  Prodrug
  Treatment of hepatocellular carcinoma (HCC) and other liver cancers
  Chemical structure group: DG03244

[Cross-references]
  CAS: 2129993-56-0
  PubChem: 497620864
